ZDB-PUB-190826-12 tbx6 Drer
Organism: Danio rerio
Type: Gene Ontology causal activity model
Gene products: tbx6

Activities:
1. activity of tbx6 [mutant phenotype: PMID 31444219]
   is causally upstream of or within somitogenesis [mutant phenotype: PMID 31444219]